Pathway figure: Core response pathways in C
Paper: Chromium tolerance mechanisms in Cosmos sulphureus: antioxidant defense and potential role of pectin chelation-based detoxification. Yu Xiaofang, et al. BMC Plant Biol. 2026;26(NA). PMC13295237, F7

Caption: Core response pathways in C. sulphureus under Cr stress. A Ascorbate metabolism pathway. B Galactose metabolism pathway. Based on integrated analysis of DEGs and DAMs, these diagrams illustrate the overall response dynamics of ascorbate and galactose metabolism under Cr stress. In each pathway: Black text indicates key metabolites at critical nodes of the pathway; Blue text denotes key enzymes involved in upstream and downstream processes; Genes regulating the synthesis and metabolism of the corresponding enzymes are presented as heatmaps adjacent to each enzyme. The heatmaps display expression patterns of these genes, with the left three columns representing control samples and the right three columns representing Cr-treated samples. Color intensity reflects relative gene expression levels; Core metabolites in each pathway are marked with a red star (★). Detailed information regarding gene names, identifiers, and expression patterns for each pathway is provided in Table S8 and Table S9
